(5E)-5-(2-hydroxyethylidene)-4-(hydroxymethyl)furan-2-one (cpd32530) in ModelSEED biochemistry

formula C7H8O4, charge 0, mass 156.138; SMILES O=C1C=C(CO)/C(=C\CO)O1; InChIKey HLJKDERCZVTVSN-LZCJLJQNSA-N

Synonyms: (5E)-5-(2-hydroxyethylidene)-4-(hydroxymethyl)furan-2(5H)-one; (E)-ascladiol; ascladiol

MetaCyc CPD-16727; ChEBI 145112

Formed in:
- NADPH + H+ + isopatulin <=> NADP + (5E)-5-(2-hydroxyethylidene)-4-(hydroxymethyl)furan-2-one (rxn43352)
Consumed in:
- NADP + (5E)-5-(2-hydroxyethylidene)-4-(hydroxymethyl)furan-2-one <=> NADPH + H+ + Patulin (rxn41082)
- Sulfur-Acceptors + (5E)-5-(2-hydroxyethylidene)-4-(hydroxymethyl)furan-2-one <=> 2 H+ + Patulin + Donor-H2 (rxn55217)